Text mining of the figure suggests these Homo sapiens genes: MAPK11, MAPK9, MAPK8, MAPK14, MAPK3, MAPK10, IL1B, MAPK13, CD55, MAPK1, SAT1, CXCL8, TNF, SRC, MAPK12

Caption: Figure 4. Diffusely Adherent E. coli (DAEC). AFA/Dr adhesins interact with the decay-accelerating factor (DAF) on host cells. Src kinase activation mobilizes DAF around the attachment site mediating stronger attachment and MAPK and PI3K pathway activation culminating in IL-8 synthesis, which induces transmigration of PMNs. PMN transmigration stimulates upregulation of DAF and TNFα and Il-1β synthesis. DAEC Type 1 pili induces IL-8 release from PMNs and apoptosis. Sat induces rearrangement of the tight junction proteins ZO-1, ZO-2 and occludin leading to paracellular permeability.
Paper: Infection strategies of enteric pathogenic Escherichia coli. Abigail Clements, et al. Gut Microbes. 2012 Mar 1;3(2):71-87. PMC3370951, F4
Pathway figure: Infection strategies of enteric pathogenic Escherichia coli
